Features of the nuclear envelope and ER and regulation of and functions for lipid asymmetry at the inner nuclear membrane (INM)
Lipid and protein dynamics that shape nuclear envelope identity. Shirin Bahmanyar, et al. Mol Biol Cell. 2020 Jun 15;31(13):1315-1323. PMC7353140, F1

Features of the nuclear envelope and ER and regulation of and functions for lipid asymmetry at the inner nuclear membrane (INM). (A) Schematic of the continuous NE and ER membranes. The inner nuclear membrane (INM) facing the nucleoplasm and outer nuclear membrane (ONM) physically linked to the ER at NE-ER junctions are separated by a lumen designated perinuclear space (PNS). A nuclear pore complex (NPC) is located at a fusion point between the INM/ONM to generate the pore membrane. Highlighted in different shades of red are proteins that may regulate lipid trafficking between the NE and ER as well as enzymes and proteins that are regulated by or sense bilayer lipid composition (PKC and Nup133), or that regulate de novo lipid synthesis (CTDNEP1/lipin and CCTα). The curvature of the membrane bilayers may also play a role in restricting diffusion of lipid species past NE-ER junctions (negative curvature) or the pore membrane (positive curvature). Schematic of a membrane fusion reaction (middle) highlights membrane bending at each intermediate step. (B) The de novo glycerolipid synthesis pathway. Mol% for lipid species specific to ER/NE membranes is shown ().

Automatic matches of the figure's words to Homo sapiens gene names (unchecked): CTDNEP1, NUP133, PC
Automatic matches of the figure's words to Mus musculus gene names (unchecked): tm, Ctdnep1, Nup133, pc, Tag
